NadR regulon
Enterobacter sp. 638, RegPrecise 3

Biological process: NAD biosynthesis
Effector: NAD
Regulator family: NadR
Regulator locus tag: Ent638_0549
Regulog: NadR - Enterobacteriales
Regulator type: Transcription factor
Regulation mode: repressor
Size: 4 genes in 3 operons
Method: comparative genomics reconstruction; positions are relative to the first gene's start codon

Regulated operons:
- pncB. Site: TGTTTATTGTACTAAACG at -47 (score 5.9). Genes: pncB (Ent638_1450): Nicotinate phosphoribosyltransferase (EC 2.4.2.11).
- nadA-pnuC. Site: TGTTTAGTATATAAAACA at -92 (score 6.5). Genes: nadA (Ent638_1241): Quinolinate synthetase (EC 4.1.99.-); pnuC (Ent638_1242): Ribosyl nicotinamide transporter, PnuC-like.
- nadB. Site: TGTTTAGTAAATTAAACA at -24 (score 6.4). Genes: nadB (Ent638_3061): L-aspartate oxidase (EC 1.4.3.16).
